SGSH (Homo sapiens): relations recorded in KEGG
The pairs below are inferred automatically from reactions and complexes. Any citations are for those, not for the pair itself.

SGSH catalyses a step that precedes the step catalysed by STS [PMID 1606923, 2969800, 7493035, 8993162, 9405287, 10049998 and 1 more].